Pathway figure: Pathogenetic cascade of HAPC
Paper: Life destiny of erythrocyte in high altitude erythrocytosis: mechanisms underlying the progression from physiological (moderate) to pathological (excessive) high-altitude erythrocytosis. Xiaoying Zhou, et al. Front Genet. 2025;16(NA). PMC12000012, F5
Possible Homo sapiens genes, matched automatically to the figure's text: RET, FAS, EPO, GATA1, SENP1, IL6

Caption: Pathogenetic cascade of HAPC. Genetic predisposition governs the hypoxic response trajectory, eliciting three divergent downstream pathways that collectively drive pathologic erythrocyte population dynamics. This cascade culminates in imbalanced erythropoiesis characterized by accelerated erythroid production and attenuated apoptosis, with hyperproliferation serving as the core driver of erythrocytosis. Mechanistically, bone marrow erythroid precursors exhibit dysregulated proliferation-apoptosis equilibrium, mediated through synergistic activation of pro-survival signaling (e.g., EPO/HIF axis) and suppression of apoptotic executors (e.g., BCL-2 family modulation). The self-reinforcing cycle of erythroid expansion establishes the pathologic foundation of HAPC progression
